Organism: Arabidopsis thaliana
Source: AraCyc PMN 17

Reaction steps:
1. dTTP + α-D-glucopyranose 1-phosphate + H+ => dTDP-α-D-glucose + pyrophosphate (EC 2.7.7.24)
   no enzyme is linked to this step in the database
2. dTDP-α-D-glucose => H2O + dTDP-4-dehydro-6-deoxy-α-D-glucopyranose (EC 4.2.1.46)
   enzyme: dTDP-glucose 4,6-dehydratase, encoded by AT1G19690
3. H+ + dTDP-4-dehydro-6-deoxy-α-D-glucopyranose + NADPH => dTDP-β-L-rhamnose + NADP+
   enzyme: nucleotide rhamnose synthase, encoded by NRS/ER (AT1G63000); evidence: PMID 15020741. Note: The enzyme encoded by the Arabidopsis NRS/ER gene has been shown to act as a nucleotide-rhamnose synthase able to convert both UDP-glucose and dTDP-glucose into UDP-rhamnose and TDP-rhamnose, respectively [PMID 15020741]. The complete enzymatic characterization of NRS/ER was not possible due to low conversion rates of UDP-glucose to UDP-4-keto-6-deoxy-glucose, allowing for small amounts of substrate for NRS/ER [PMID 15020741].

Genes (2): AT1G19690, NRS/ER

This is the pathway dTDP-L-rhamnose biosynthesis II

Identifier: PWY-3221
Pathway class: dTDP-L-Rhamnose-Biosynthesis
References: PMID 15020741, 11554483

Summary:
General Information: L-Rhamnose is a component of the plant cell wall pectic polysaccharides rhamnogalacturonan I and rhamnogalacturonan II and is also present in diverse secondary metabolites incliding anthocyanins, flavonoids and triterpenoids. Rhamnosyl transferases have been shown to utilize UDP-β-L-rhamnose as the donor substrate [PMID 1939145, 15020741], although in mung bean (Vigna radiata), both dTDP-β-L-Rhamnose and UDP-β-L-rhamnose were reported to act as sugar donors for the rhamnosylation of flavonoids [PMID 13864832]. In general UDP-D-glucose is used in plants rather than dTDP-D-glucose as a precursor in the de novo synthesis of L-rhamnose. Pathway Characteristics: Compared to the bacterial biosynthesis pathway of dTDP-L-rhamnose from dTDP-D-glucose which involves three enzymes (dehydratase, epimerase and reductase, see dTDP-L-rhamnose biosynthesis in MetaCyc), its plant homologue only has two steps, the latter two enzymatic activities (epimerase and reductase) being performed by one unique enzyme, NRS/ER [PMID 15020741]. To date the existence of a dTDP-D-glucose-4,6-dehydratase has not been experimentally proven in plants.
